Intracellular IP3 and Calcium Release in a Smooth Muscle Cell (CellML model, repository Biosimulant/models)

Publication: PMID 10388786

This is the original unchecked version of the model imported from the previous CellML model repository, 24-Jan-2006.
Intracellular calcium dynamics are frequently the subject of theoretical mathematical models ( De Young and Keizer, 1992 , Li and Rinzel, 1994 , Keizer and Levine, 1996 , Jafri-Rice-Winslow, 1998 , and Snyder et al., 2000 are just a few examples of calcium dynamic models that have been coded up into CellML). The physical and chemical laws of calcium waves and oscillations can be expressed in terms of differential equations describing reaction kinetics, fluxes through membranes, and diffusion.
Inositol-1,4,5-triphosphate (IP 3 )-mediated calcium release from the endoplasmic reticulum is an important intracellular signalling mechanism in many cell types. In their 1999 study, Fink et al . determine the levels of IP 3 required for calcium release in A7r5 cells (a rat smooth muscle cell from the thoracic aorta). Experimental data were used to construct a mathematical model of the IP 3 -dependent calcium changes (see below). This model considers of several elements, including: the mechanism of the IP 3 -receptor; IP 3 degradation; calcium buffering in the cytosol; and refilling of the endoplasmic reticulum (ER) calcium stores via sarcoplasmic endoplasmic reticulum ATPase (SERCA) pumps.
the mechanism of the IP 3 -receptor;
IP 3 degradation;
calcium buffering in the cytosol;
refilling of the endoplasmic reticulum (ER) calcium stores via sarcoplasmic endoplasmic reticulum ATPase (SERCA) pumps.
The calcium response to IP 3 release and its subsequent degradation were modelled using Vitual Cell software. By combining experimental and modelling approaches, IP 3 and Ca 2+ time courses can be directly compared.
Determination of Time-Dependent Inositol-1,4,5-Trisphosphate Concentrations during Calcium Release in a Smooth Muscle Cell , Charles C. Fink, Boris Slepchenko, and Leslie M. Loew, 1999, Biophysical Journal , 77, 617-628. ( Full text and PDF versions of the article are available to subscribers on the Biophysical Journal website.) PubMed ID: 10388776

Component Calcium_dynamics
  values: Ca = 0.05 micromolar
  d(Ca)/dtime = beta * (J_channel - J_pump + J_leak)
Component ER
  values: Ca_ER = 400 micromolar
Component Channel_kinetics
  values: J_max = 2880 flux, h = 0.667, K_act = 0.17 micromolar, K_I = 0.03 micromolar, K_inh = 0.1 micromolar, k_on = 8 second order rate constant, I = 0.01 micromolar
  J_channel = J_max * (I / (I + K_I) * Ca / (Ca + K_act) * h)^3 * (1 - Ca / Ca_ER)
  d(h)/dtime = k_on * (K_inh - h * (Ca + K_inh))
Component SERCA_pump_kinetics
  values: V_max = 5.85 flux, K_p = 0.24 micromolar
  J_pump = V_max * Ca^2 / (Ca^2 + K_p^2)
Component Calcium_buffering
  values: B_end = 12 micromolar, B_ex = 11.35 micromolar, K_end = 0.3 micromolar, K_ex = 0.26 micromolar, Ca_ex = 1.78 micromolar
  beta = (1 + B_end / K_end + B_ex * K_ex / (Ca_ex + K_ex)^2)^(-1)
Component Leak
  values: L = 0.0804 flux
  J_leak = L * (1 - Ca / Ca_ER)